Organism: Homo sapiens

Regulation collected from pathway and interaction resources:
1. FANCD2 (Fanconi anemia group D2 protein) activates [this gene product] [InnateDB, SPIKE; PMID 25135477, 20603015, 21331524]
2. Signalling regulators without a cited paper, each activates [this gene product]: FANCD2+FANCI+UBB [KEGG-MEDICUS]
3. AR (Androgen receptor) regulates transcription of [this gene product] [HTRIdb; PMID 20610535]
4. Binding partners, no direction known: MLH1 [HINT, HuRI, SPIKE; PMID 26496610, 33961781, 17148452]; PMS2 [SPIKE; PMID 17148452]

Intercellular roles and location: intracellular

Target: FAN1
Identifier: Q9Y2M0
Protein name: Fanconi-associated nuclease 1